3,8-divinyl-chlorophyllide a biosynthesis I (aerobic, light-dependent) (MetaCyc pathway; reactions matched in BKMS-react)

- uroporphyrinogen decarboxylase (EC 4.1.1.37) [Homo sapiens UROD; Mus musculus Urod; Saccharomyces cerevisiae S288C HEM12; Escherichia coli K-12 hemE; Arabidopsis thaliana HEME1, HEME2; Bacillus subtilis subsp. subtilis str. 168 hemE]: uroporphyrinogen III = coproporphyrinogen III + 4 CO2
   note: natural substrates
   ids: KEGG R03197; MetaCyc UROGENDECARBOX-RXN; BRENDA BR296
- protoporphyrinogen oxidase (EC 1.3.3.4) [Homo sapiens PPOX; Mus musculus Ppox; Saccharomyces cerevisiae S288C HEM14; Arabidopsis thaliana PPOX2, PPOX1]: protoporphyrinogen IX + 3 O2 = protoporphyrin IX + 3 H2O2
   note: multi-step reaction; natural substrates, multi-step reaction
   ids: KEGG R03222; MetaCyc PROTOPORGENOXI-RXN; SABIO-RK 12850; BRENDA BR36840
- magnesium protoporphyrin IX methyltransferase (EC 2.1.1.11) [Arabidopsis thaliana CHLM]: S-adenosyl-L-methionine + magnesium protoporphyrin IX = S-adenosyl-L-homocysteine + magnesium protoporphyrin IX 13-methyl ester
   note: natural substrates
   ids: KEGG R04237; MetaCyc RXN-MG-PROTOPORPHYRIN-METHYLESTER-SYN; SABIO-RK 3947; BRENDA BR43869
- magnesium chelatase (EC 6.6.1.1) [Arabidopsis thaliana CHLD, CHLH, CHLI1, CHLI2]: ATP + protoporphyrin IX + Mg2+ + H2O = ADP + phosphate + Mg-protoporphyrin IX + 2 H+
   note: natural substrates
   ids: KEGG R03877; MetaCyc RXN1F-20; SABIO-RK 3625; BRENDA BR47981
- no enzyme assigned; magnesium-protoporphyrin IX monomethyl ester (oxidative) cyclase (EC 1.14.13.81) [Arabidopsis thaliana CRD1]: magnesium-protoporphyrin IX 13-monomethyl ester + NADPH + H+ + O2 = 131-hydroxy-magnesium-protoporphyrin IX 13-monomethyl ester + NADP+ + H2O
   note: first step of three-step reaction (see R10068, R06265+R06266+R06267); natural substrates
   ids: KEGG R06265; MetaCyc RXN-5282; BRENDA BR51936
- protochlorophyllide reductase (EC 1.3.1.33) [Arabidopsis thaliana PORA, PORB, PORC]: NADP+ + chlorophyllide a2 = 3,8-divinyl protochlorophyllide a + NADPH + H+ + hnu
   note: natural substrates, generic
   ids: MetaCyc RXN-5285
- coproporphyrinogen oxidase (EC 1.3.3.3) [Homo sapiens CPOX; Mus musculus Cpox; Saccharomyces cerevisiae S288C HEM13; Escherichia coli K-12 hemF; Arabidopsis thaliana CPX1, CPX2]: coproporphyrinogen III + O2 + 2 H+ = protoporphyrinogen-IX + 2 CO2 + 2 H2O
   note: multi-step reaction; natural substrates, multi-step reaction
   ids: KEGG R03220; MetaCyc RXN0-1461; BRENDA BR36839
- magnesium-protoporphyrin IX monomethyl ester (oxidative) cyclase (EC 1.14.13.81) [Arabidopsis thaliana CRD1]; no enzyme assigned: 131-hydroxy-magnesium-protoporphyrin IX 13-monomethyl ester + NADPH + H+ + O2 = 131-oxo-magnesium-protoporphyrin IX 13-monomethyl ester + NADP+ + 2 H2O
   note: second step of three-step reaction (see R10068, R06265+R06266+R06267); natural substrates
   ids: KEGG R06266; MetaCyc RXN-5283; BRENDA BR51937
- no enzyme assigned; magnesium-protoporphyrin IX monomethyl ester (oxidative) cyclase (EC 1.14.13.81) [Arabidopsis thaliana CRD1]: 131-oxo-magnesium-protoporphyrin IX 13-monomethyl ester + NADPH + H+ + O2 = 3,8-divinyl protochlorophyllide a + NADP+ + 2 H2O
   note: last step of three-step reaction (see R10068, R06265+R06266+R06267); natural substrates
   ids: KEGG R06267; MetaCyc RXN-5284; BRENDA BR51938
Gene names in square brackets are Swiss-Prot proteins with that EC number.